Arabinose import ATP-binding protein (Arabinose import ATP-binding protein AraG, araG, UniProt P0AAF3)

Organism: Escherichia coli K-12
EC: 3.6.3.17

Function:
Involved in nucleotide binding. Part of the ABC transporter complex AraFGH involved in arabinose import. Responsible for energy coupling to the transport system (Probable).

Reactions it takes part in:
high-affinity L-arabinose transport system => Arabinose import ATP-binding protein